iG2583_1286: Lipopolysaccharide Biosynthesis / Recycling
Organism: Escherichia coli O55:H7 str. CB9615
56 reactions and 43 genes.

1. Core oligosaccharide lipid A transport via ABC system (periplasm)
   ATP [cytosol] + Core oligosaccharide lipid A [cytosol] + H2O [cytosol] → ADP [cytosol] + Core oligosaccharide lipid A [periplasm] + H+ [cytosol] + Phosphate [cytosol]
   Genes: msbA
   MetaNetX MNXR96844

2. Lipid A core kinase (periplasm)
   Core oligosaccharide lipid A + Undecaprenyl diphosphate → Core oligosaccharide lipid A diphosphate + Undecaprenyl phosphate  (periplasm)
   Genes: yeiU
   MetaNetX MNXR96842

3. Core oligosaccharide lipid A diphosphate transport via ABC system (periplasm to extracellular)
   ATP [cytosol] + Core oligosaccharide lipid A diphosphate [periplasm] + H2O [cytosol] → ADP [cytosol] + Core oligosaccharide lipid A diphosphate [extracellular space] + H+ [cytosol] + Phosphate [cytosol]
   Genes: lptA and lptB and yrbK and yjgP and yjgQ
   MetaNetX MNXR96843

4. Undecaprenyl phosphate transport (cytoplasm to periplasm)
   Undecaprenyl phosphate [periplasm] → Undecaprenyl phosphate [cytosol]
   MetaNetX MNXR105045

5. Undecaprenyl phosphate-L-Ara4FN transferase
   Undecaprenyl phosphate + Uridine 5''-diphospho-{beta}-4-deoxy-4-formamido-L-arabinose → Undecaprenyl phosphate-4-amino-4-formyl-L-arabinose + UDP  (cytosol)
   Genes: arnC
   MetaNetX MNXR105133

6. Undecaprenyl phosphate-L-Ara4FN formylase
   H2O + Undecaprenyl phosphate-4-amino-4-formyl-L-arabinose → Formate + Undecaprenyl phosphate-4-amino-4-deoxy-L-arabinose  (cytosol)
   Genes: yfbH
   MetaNetX MNXR105132

7. Transport (cytoplasm to periplasm)
   Undecaprenyl phosphate-4-amino-4-deoxy-L-arabinose [cytosol] → Undecaprenyl phosphate-4-amino-4-deoxy-L-arabinose [periplasm]
   Genes: yfbW and yfbJ
   MetaNetX MNXR105114

8. 4-amino-4-deoxy-L-arabinotransferase (LPS lipid A modification, periplasmic face of membrane))
   Core oligosaccharide lipid A + Undecaprenyl phosphate-4-amino-4-deoxy-L-arabinose → 4-Amino-4-deoxy-L-arabinose modified core oligosaccharide lipid A + Undecaprenyl phosphate  (periplasm)
   Genes: arnT
   MetaNetX MNXR100954

9. Arabinose modified core oligosaccharide lipid A transport via ABC system (periplasm to extracellular)
   4-Amino-4-deoxy-L-arabinose modified core oligosaccharide lipid A [periplasm] + ATP [cytosol] + H2O [cytosol] → 4-Amino-4-deoxy-L-arabinose modified core oligosaccharide lipid A [extracellular space] + ADP [cytosol] + H+ [cytosol] + Phosphate [cytosol]
   Genes: lptA and lptB and yrbK and yjgP and yjgQ
   MetaNetX MNXR95378

10. Core oligosaccharide lipid A transport via ABC system (periplasm to extracellular)
   ATP [cytosol] + Core oligosaccharide lipid A [periplasm] + H2O [cytosol] → ADP [cytosol] + Core oligosaccharide lipid A [extracellular space] + H+ [cytosol] + Phosphate [cytosol]
   Genes: lptA and lptB and yrbK and yjgP and yjgQ
   MetaNetX MNXR96845

11. Core oligosaccharide lipid A:hexadecanoate transferase (n-C16:0) (extracellular membrane)
   Core oligosaccharide lipid A + H+ + Hexadecanoate (n-C16:0) → H2O + Hepta-acylated core oligosaccharide lipid A (E. coli)  (extracellular space)
   Genes: pagP
   MetaNetX MNXR101078

12. Enterobacterial common antigen (x4) core oligosaccharide lipid A transport via ABC system (periplasm to extracellular)
   ATP [cytosol] + (enterobacterial common antigen)x4 core oligosaccharide lipid A [periplasm] + H2O [cytosol] → ADP [cytosol] + (enterobacterial common antigen)x4 core oligosaccharide lipid A [extracellular space] + H+ [cytosol] + Phosphate [cytosol]
   Genes: lptA and lptB and yrbK and yjgP and yjgQ
   MetaNetX MNXR97871

13. Enterobacterial common antigen transferase (flippase, cytoplasm to periplasm)
   Undecaprenyl-diphospho N-acetylglucosamine-N-acetylmannosaminuronate-N-acetamido-4,6-dideoxy-D-galactose [cytosol] → Undecaprenyl-diphospho N-acetylglucosamine-N-acetylmannosaminuronate-N-acetamido-4,6-dideoxy-D-galactose [periplasm]
   Genes: wzxE
   MetaNetX MNXR97878

14. Enterobacterial common antigen polymerase (periplasm)
   2 Undecaprenyl-diphospho N-acetylglucosamine-N-acetylmannosaminuronate-N-acetamido-4,6-dideoxy-D-galactose → (enterobacterial common antigen)x2 undecaprenyl-diphosphate + H+ + Undecaprenyl diphosphate  (periplasm)
   Genes: wzyE and wzzE
   MetaNetX MNXR97874

15. Enterobacterial common antigen polymerase (periplasm)
   (enterobacterial common antigen)x2 undecaprenyl-diphosphate + Undecaprenyl-diphospho N-acetylglucosamine-N-acetylmannosaminuronate-N-acetamido-4,6-dideoxy-D-galactose → (enterobacterial common antigen)x3 undecaprenyl-diphosphate + H+ + Undecaprenyl diphosphate  (periplasm)
   Genes: wzyE and wzzE
   MetaNetX MNXR142826

16. Enterobacterial common antigen polymerase (periplasm)
   (enterobacterial common antigen)x3 undecaprenyl-diphosphate + Undecaprenyl-diphospho N-acetylglucosamine-N-acetylmannosaminuronate-N-acetamido-4,6-dideoxy-D-galactose → (enterobacterial common antigen)x4 undecaprenyl-diphosphate + H+ + Undecaprenyl diphosphate  (periplasm)
   Genes: wzyE and wzzE
   MetaNetX MNXR142827

17. Glucosyltransferase I (LPS core synthesis)
   Inner core oligosaccharide lipid A (E coli) + UDPglucose → Glucosyl-inner core oligosaccharide lipid A + H+ + UDP  (cytosol)
   Genes: rfaG
   MetaNetX MNXR143137

18. KDO(2)-lipid IV A transport via ABC system (periplasm to extracellular)
   ATP [cytosol] + H2O [cytosol] + KDO(2)-lipid IV(A) [periplasm] → ADP [cytosol] + H+ [cytosol] + KDO(2)-lipid IV(A) [extracellular space] + Phosphate [cytosol]
   Genes: lptA and lptB and yrbK and yjgP and yjgQ
   MetaNetX MNXR100900

19. 3-deoxy -D-manno-octulosonic -acid 8-phosphate synthase, EC 2.5.1.55
   D-Arabinose 5-phosphate + H2O + Phosphoenolpyruvate → 3-Deoxy-D-manno-octulosonate 8-phosphate + Phosphate  (cytosol)
   Genes: kdsA
   Rhea 14054, 14053; KEGG R03254; MetaNetX MNXR141202

20. 3-deoxy-manno-octulosonate-8-phosphatase, EC 3.1.3.45
   H2O + 3-Deoxy-D-manno-octulosonate 8-phosphate → 3-Deoxy-D-manno-2-octulosonate + Phosphate  (cytosol)
   Genes: kdsC
   Rhea 11501, 11503; MetaNetX MNXR141191

21. 3-deoxy-manno-octulosonate cytidylyltransferase, EC 2.7.7.38
   CTP + 3-Deoxy-D-manno-2-octulosonate → CMP-3-deoxy-D-manno-octulosonate + Diphosphate  (cytosol)
   Genes: kdsB
   Rhea 23449, 23448; MetaNetX MNXR100932

22. 3-deoxy-D-manno-octulosonic acid transferase, EC 2.4.99.12
   CMP-3-deoxy-D-manno-octulosonate + 2,3,2'3'-Tetrakis(beta-hydroxymyristoyl)-D-glucosaminyl-1,6-beta-D-glucosamine 1,4'-bisphosphate → CMP + H+ + KDO-lipid IV(A)  (cytosol)
   Genes: waaA
   Rhea 28067, 28068; KEGG R04658; MetaNetX MNXR101683

23. 3-deoxy-D-manno-octulosonic acid transferase, EC 2.4.99.13
   CMP-3-deoxy-D-manno-octulosonate + KDO-lipid IV(A) → CMP + H+ + KDO(2)-lipid IV(A)  (cytosol)
   Genes: waaA
   Rhea 28063, 28062; KEGG R05074, R06285; MetaNetX MNXR101684

24. Endotoxin Synthesis (lauroyl transferase), EC 2.3.1.241
   Dodecanoyl-ACP (n-C12:0ACP) + KDO(2)-lipid IV(A) → Acyl carrier protein + KDO(2)-lipid IV(A) with laurate  (cytosol)
   Genes: lpxL
   MetaNetX MNXR97899

25. UDP-N-acetylglucosamine acyltransferase, EC 2.3.1.129
   (R)-3-Hydroxytetradecanoyl-[acyl-carrier protein] + UDP-N-acetyl-D-glucosamine ⇌ Acyl carrier protein + UDP-3-O-(3-hydroxytetradecanoyl)-N-acetylglucosamine  (cytosol)
   Genes: acpP and lpxA
   KEGG R04567; MetaNetX MNXR105028

26. UDP-3-O-acetylglucosamine deacetylase, EC 3.5.1.108
   H2O + UDP-3-O-(3-hydroxytetradecanoyl)-N-acetylglucosamine → Acetate + UDP-3-O-(3-hydroxytetradecanoyl)-D-glucosamine  (cytosol)
   Genes: lpxC
   Rhea 25212, 25209; KEGG R04587; MetaNetX MNXR105110

27. UDP-3-O-(3-hydroxymyristoyl)glucosamine acyltransferase, EC 2.3.1.191
   (R)-3-Hydroxytetradecanoyl-[acyl-carrier protein] + UDP-3-O-(3-hydroxytetradecanoyl)-D-glucosamine → Acyl carrier protein + H+ + UDP-2,3-bis(3-hydroxytetradecanoyl)glucosamine  (cytosol)
   Genes: lpxD
   KEGG R04550; MetaNetX MNXR105007

28. Lipid A disaccaride synthase, EC 2.4.1.182
   2,3-Bis(3-hydroxytetradecanoyl)-beta-D-glucosaminyl 1-phosphate + UDP-2,3-bis(3-hydroxytetradecanoyl)glucosamine → H+ + Lipid A Disaccharide + UDP  (cytosol)
   Genes: lpxB
   Rhea 22668, 22669; KEGG R04606; MetaNetX MNXR101119

29. Tetraacyldisaccharide 4'kinase, EC 2.7.1.130
   ATP + Lipid A Disaccharide → ADP + H+ + 2,3,2'3'-Tetrakis(beta-hydroxymyristoyl)-D-glucosaminyl-1,6-beta-D-glucosamine 1,4'-bisphosphate  (cytosol)
   Genes: lpxK
   Rhea 20702, 20701; KEGG R04657; MetaNetX MNXR104762

30. UDP-sugar hydrolase, EC 3.6.1.54
   H2O + UDP-2,3-bis(3-hydroxytetradecanoyl)glucosamine → 2 H+ + 2,3-Bis(3-hydroxytetradecanoyl)-beta-D-glucosaminyl 1-phosphate + UMP  (cytosol)
   Genes: lpxH
   Rhea 25216, 25215; KEGG R04549; MetaNetX MNXR105170

31. Endotoxin Synthesis (myristoyl transferase), EC 2.3.1.243
   KDO(2)-lipid IV(A) with laurate + Myristoyl-ACP (n-C14:0ACP) → Acyl carrier protein + KDO(2)-lipid (A)  (cytosol)
   Genes: lpxM
   MetaNetX MNXR97901

32. Heptosyltransferase I (LPS core synthesis), EC 2.4
   ADP-L-glycero-D-manno-heptose + KDO(2)-lipid (A) → ADP + H+ + Heptosyl-kdo2-lipidA  (cytosol)
   Genes: rfaC
   Rhea 28404, 28405; MetaNetX MNXR100602

33. Heptosyltransferase II (LPS core synthesis), EC 2
   ADP-L-glycero-D-manno-heptose + Heptosyl-kdo2-lipidA → ADP + H+ + Heptosyl-heptosyl-kdo2-lipidA  (cytosol)
   Genes: rfaF
   Rhea 28539, 28540; MetaNetX MNXR100604

34. LPS heptose kinase I (LPS core synthesis)
   ATP + Heptosyl-heptosyl-kdo2-lipidA → ADP + H+ + Phospho-heptosyl-heptosyl-kdo2-lipidA  (cytosol)
   Genes: rfaP
   MetaNetX MNXR138511

35. Heptosyltransferase III (LPS core synthesis)
   ADP-L-glycero-D-manno-heptose + Phospho-heptosyl-heptosyl-kdo2-lipidA → ADP + H+ + Heptosyl-phospho-heptosyl-heptosyl-kdo2-lipidA  (cytosol)
   Genes: rfaQ
   MetaNetX MNXR100606

36. Lipid A transport via ABC system (periplasm)
   ATP [cytosol] + H2O [cytosol] + KDO(2)-lipid (A) [cytosol] → ADP [cytosol] + H+ [cytosol] + KDO(2)-lipid (A) [periplasm] + Phosphate [cytosol]
   Genes: msbA
   Rhea 35251, 35254; MetaNetX MNXR101082

37. Lipid A transport via ABC system (periplasm to extracellular)
   ATP [cytosol] + H2O [cytosol] + KDO(2)-lipid (A) [periplasm] → ADP [cytosol] + H+ [cytosol] + KDO(2)-lipid (A) [extracellular space] + Phosphate [cytosol]
   Genes: lptA and lptB and yrbK and yjgP and yjgQ
   MetaNetX MNXR101083

38. Lipid A:hexadecanoate transferase (n-C16:0) (extracellular membrane)
   H+ + Hexadecanoate (n-C16:0) + KDO(2)-lipid (A) → H2O + Hepta-acylated KDO(2)-lipid (A)  (extracellular space)
   Genes: pagP
   MetaNetX MNXR101079

39. Phosphoethanolamine transferase (c-C16:1)
   KDO(2)-lipid (A) + Phosphatidylethanolamine (dihexadec-9enoyl, n-C16:1) → 1,2-Diacyl-sn-glycerol (dihexadec-9-enoyl, n-C16:1) + Phosphoethanolamine KDO(2)-lipid (A)  (periplasm)
   Genes: eptB
   MetaNetX MNXR102499

40. Phosphoethanolamine lipid A transport via ABC system (periplasm to extracellular)
   ATP [cytosol] + Phosphoethanolamine KDO(2)-lipid (A) [periplasm] + H2O [cytosol] → ADP [cytosol] + Phosphoethanolamine KDO(2)-lipid (A) [extracellular space] + H+ [cytosol] + Phosphate [cytosol]
   Genes: lptA and lptB and yrbK and yjgP and yjgQ
   MetaNetX MNXR97922

41. Phosphoethanolamine transferase (c-C16:1)
   KDO(2)-lipid (A) + Phosphatidylethanolamine (dioctadec-11-enoyl, n-C18:1) → 1,2-Diacyl-sn-glycerol (dioctadec-11-enoyl, n-C18:1) + Phosphoethanolamine KDO(2)-lipid (A)  (periplasm)
   Genes: eptB
   MetaNetX MNXR102500

42. Endotoxin Synthesis (palmitoleoyl ACP)
   Cis-hexadec-9-enoyl-[acyl-carrier protein] (n-C16:1) + KDO(2)-lipid IV(A) → Acyl carrier protein + KDO(2)-lipid IV(A) with palmitoleoyl  (cytosol)
   Genes: lpxP
   MetaNetX MNXR97903

43. Endotoxin Synthesis (myristoyl transferase)
   KDO(2)-lipid IV(A) with palmitoleoyl + Myristoyl-ACP (n-C14:0ACP) → Acyl carrier protein + Cold adapted KDO(2)-lipid (A)  (cytosol)
   Genes: lpxM
   MetaNetX MNXR97904

44. Lipid (cold) A transport via ABC system (periplasm)
   ATP [cytosol] + H2O [cytosol] + Cold adapted KDO(2)-lipid (A) [cytosol] → ADP [cytosol] + H+ [cytosol] + Cold adapted KDO(2)-lipid (A) [periplasm] + Phosphate [cytosol]
   Genes: msbA
   MetaNetX MNXR101077

45. Cold lipid A transport via ABC system (periplasm to extracellular)
   ATP [cytosol] + H2O [cytosol] + Cold adapted KDO(2)-lipid (A) [periplasm] → ADP [cytosol] + H+ [cytosol] + Cold adapted KDO(2)-lipid (A) [extracellular space] + Phosphate [cytosol]
   Genes: lptA and lptB and yrbK and yjgP and yjgQ
   MetaNetX MNXR96766

46. O16 antigen (x4) core oligosaccharide lipid A transport via ABC system (periplasm to extracellular)
   ATP [cytosol] + H2O [cytosol] + (O16 antigen)x4 core oligosaccharide lipid A [periplasm] → ADP [cytosol] + H+ [cytosol] + (O16 antigen)x4 core oligosaccharide lipid A [extracellular space] + Phosphate [cytosol]
   Genes: lptA and lptB and yrbK and yjgP and yjgQ
   MetaNetX MNXR102075

47. Rhamanosyl-N-acetylglucosamyl-undecaprenyl diphosphate O-acetyltransferase (LPS O16 antigen biosynthesis)
   Acetyl-CoA + Rhamanosyl-N-acetylglucosamyl-undecaprenyl diphosphate → O-acetyl-rhamanosyl-N-acetylglucosamyl-undecaprenyl diphosphate + CoA  (cytosol)
   Genes: wbbJ
   MetaNetX MNXR102081

48. Glucosyltransferase II (LPS O16 antigen biosynthesis)
   Galactofuranosyl-glucosyl-O-acetyl-rhamanosyl-N-acetylglucosamyl-undecaprenyl diphosphate + UDPglucose → H+ + O16 antigen undecaprenyl diphosphate + UDP  (cytosol)
   MetaNetX MNXR143259

49. Sedoheptulose 7-phosphate isomerase, EC 5.3.1.28
   Sedoheptulose 7-phosphate → D-Glycero-D-manno-heptose 7-phosphate  (cytosol)
   Genes: lpcA
   KEGG R05645, R09768; MetaNetX MNXR139387

50. D-glycero-D-manno-heptose 7-phosphate kinase
   ATP + D-Glycero-D-manno-heptose 7-phosphate → ADP + D-Glycero-D-manno-heptose 1,7-bisphosphate + H+  (cytosol)
   Genes: rfaE
   MetaNetX MNXR143147

51. D-glycero-D-manno-heptose 1,7-bisphosphate phosphatase
   D-Glycero-D-manno-heptose 1,7-bisphosphate + H2O → D-Glycero-D-manno-heptose 1-phosphate + Phosphate  (cytosol)
   Genes: gmhB
   MetaNetX MNXR100380

52. D-glycero-D-manno-hepose 1-phosphate adenyltransferase, EC 2.7.7.70
   ATP + D-Glycero-D-manno-heptose 1-phosphate + H+ → ADP-D-glycero-D-manno-heptose + Diphosphate  (cytosol)
   Genes: rfaE
   Rhea 27468, 27466; KEGG R05644; MetaNetX MNXR100378

53. ADP-D-glycero-D-manno-heptose epimerase, EC 5.1.3.20
   ADP-D-glycero-D-manno-heptose → ADP-L-glycero-D-manno-heptose  (cytosol)
   Genes: rfaD
   Rhea 17579, 17578; KEGG R05176; MetaNetX MNXR95551

54. UDP-glucuronate C-4'' decarboxylase, EC 1.1.1.305
   NAD+ + UDP-D-glucuronate → CO2 + NADH + UDP-4-keto-pyranose  (cytosol)
   Genes: arnA
   Rhea 24703, 24705; KEGG R07658; MetaNetX MNXR105064

55. UDP-4''-ketopentose:UDP-4-amino-4-deoxy-L-arabinose aminotransferase, EC 2.6.1.87
   L-Glutamate + UDP-4-keto-pyranose ⇌ 2-Oxoglutarate + Uridine 5''-diphospho-{beta}-4-deoxy-4-amino-L-arabinose  (cytosol)
   Genes: arnB
   Rhea 24712, 24710; KEGG R07659; MetaNetX MNXR105074

56. UDP-L-Ara4N formyltransferase, EC 2.1.2.13
   10-Formyltetrahydrofolate + Uridine 5''-diphospho-{beta}-4-deoxy-4-amino-L-arabinose → H+ + 5,6,7,8-Tetrahydrofolate + Uridine 5''-diphospho-{beta}-4-deoxy-4-formamido-L-arabinose  (cytosol)
   Genes: arnA
   Rhea 24708, 24706; KEGG R07660; MetaNetX MNXR105113